Organism: Mus musculus

Ligands in cell-cell communication lists:
- Ngf (Beta-nerve growth factor): listed by CellTalkDB, ConnectomeDB2025, LIANA mouse consensus, NicheNet v1; predicted; PMID 30061605
- Bdnf (Neurotrophic factor BDNF precursor form): listed by CellTalkDB, NicheNet v1; predicted; PMID 24908487
- Ntf3 (Neurotrophin-3): listed by NicheNet v1; predicted

Receptor: Sorcs2
Protein name: VPS10 domain-containing receptor SorCS2